Pathway figure: Biogenesis and release of exosomes
Paper: Current landscape of tumor-derived exosomal ncRNAs in glioma progression, detection, and drug resistance. Xiao He, et al. Cell Death Dis. 2021 Dec;12(12):1145. PMC8660802, F2
Candidate Homo sapiens genes, from OCR of the figure and alias matching: HLA-G, ICAM1, CD9, CD63, CD81, TSG101

Caption: Exosome biogenesis begins with early endosome formation through endocytosis at the plasma membrane. The membrane receptors are internalized through clathrin-coated pits and delivered to early endosomes. By ESCRT dependent or independent pathway, the endosomal membrane buds inward to form exosomes, and then early endosomes mature into MVBs. Through this process, exosomes contain a variety of factors including DNA, RNA, and intracellular proteins. Exosomes in MVBs are delivered to lysosomes for degradation or fused with the plasma membrane via the Rab proteins for release to the extracellular space. After secretion, the recipient cell mediates uptake of exosomes through endocytosis, fusion with the plasma membrane, or ligand/receptor interaction. ESCRT Endosomal sorting complexes required for transport, MVB multivesicular body.
